# CCNE1
Type: protein
Organism: Homo sapiens
Identifier: P24864
Protein name: G1/S-specific cyclin-E1

Targets:
1. CCNE1 up-regulates CDK2 by binding. PMID 23437375
2. CCNE1 is a component of CyclinE1/CDK3 (complex). PMID 37104883